PPP2R2B: pathway-derived functional interactions
Reactome functional interaction network. Organism: Homo sapiens.

- PPP2R2B acts on [activation, catalysis] RAF1.
- PPP2R2B acts on [activation, same reaction] KSR1.
- PPP2R2B acts on [activation] BRAF, CHEK1, MAP2K1, MAP2K2, SFN, YWHAE, YWHAH, YWHAZ.
- PPP2R2B acts on and is inhibited (-) by [activation, inhibition] YWHAB, YWHAG, YWHAQ.
- PPP2R2B is functionally linked, without direction, to [same complex] PPP2CA, PPP2R1A.
- PPP2R2B is functionally linked, without direction, to [same reaction] HRAS, KRAS, NRAS, PIN1.
- PPP2R2B is inhibited by (-) [inhibition] AKT1, AKT2, AKT3.